# Prox1 (prospero homeobox 1)

Organism: Mus musculus
Source: PhosphoSitePlus regulatory sites

Modified sites with a known effect (1):
- K556 sumoylation: GLSLSLIkSECGDLQ | function: sumoylation | process: transcription, altered; signaling pathway regulation | note: SUMOylation om K556 regulates the hepatic bile acid detoxification pathway. | PMID 37560809

Protein type: DNA-binding; Nuclear receptor co-regulator; Transcription factor
UniProt: P48437
